RPL17 (Homo sapiens): relations recorded in Comparative Toxicogenomics Database
Pathway Commons computed the links between genes from records about chemicals. Many just mean that two genes share a chemical or a treatment in the cited papers.

RPL17 has its expression controlled by FGF2 [PMID 37664457]; INS [PMID 28628672].
RPL17 has its state changed by AQP7 [PMID 11972053, 32406909]; AQP9 [PMID 11972053, 19341753, 32406909]; AS3MT [PMID 28537708, 32406909]; CTSL [PMID 23968587, 32406909]; GSTO1 [PMID 16930657, 32406909]; OGA; PNP [PMID 12928150, 19248796, 32406909]; SLCO1B1 [PMID 16479312, 32406909].
RPL17 is affected by (+)-catechin [PMID 24763279]; (-)-demecolcine [PMID 23649840]; (-)-epigallocatechin 3-gallate [PMID 31195006]; 3-isobutyl-1-methyl-7H-xanthine [PMID 28628672]; 4,4'-sulfonyldiphenol [PMID 31601247, 34186270]; Arsenic Trioxide [PMID 12852829, 20458559]; Bisphenol B [PMID 34186270]; Delta(9)-tetrahydrocannabinol [PMID 32103029]; FR900359 [PMID 37730182]; Vincristine [PMID 23649840]; acrolein [PMID 32699268, 32845096]; alpha-pinene [PMID 32699268]; antimycin A [PMID 33512557]; arsenite(3-) [PMID 32406909]; azoxystrobin [PMID 33512557]; bisphenol A [PMID 21786754, 29275510, 30903817, 31601247, 33221593, 34186270 and 1 more]; bisphenol F [PMID 28628672, 34186270]; caffeine [PMID 31195006, 35688186]; chloropicrin [PMID 26352163]; copper(II) sulfate [PMID 19549813]; deguelin [PMID 33512557]; dexamethasone [PMID 28628672]; disodium selenite [PMID 18175754]; diuron [PMID 35967413]; doxorubicin [PMID 29385562, 29803840].
RPL17 is affected by enzyme inhibitor [PMID 23301498]; fenpyroximate [PMID 33512557]; formaldehyde [PMID 20655997]; fulvestrant [PMID 31601247]; gold molecular entity [PMID 34973136]; hydralazine [PMID 17183730]; indometacin [PMID 28628672]; ivermectin [PMID 32959892]; methyl methanesulfonate [PMID 23649840]; methylmercury chloride [PMID 34089799]; ozone [PMID 32699268, 32845096]; perfluorooctanoic acid [PMID 26879310]; picoxystrobin [PMID 33512557]; pyrimidifen [PMID 33512557]; ribonucleotide; rotenone [PMID 33512557]; sodium arsenite [PMID 30528433]; valproic acid [PMID 17183730]; volatile organic compound [PMID 32699268].
RPL17 is in a complex with G3BP1.